Activation, Glutamate-gated chloride channel leads to Increased, Chloride conductance
Key event relationship 752, AOP-Wiki
Upstream event: Activation, Glutamate-gated chloride channel
Downstream event: Increased, Chloride conductance

Part of:
- Glutamate-gated chloride channel activation leading to acute mortality (AOP 113)